MNXR135522: R06748

Reaction: Pyrrole-2-carboxyl-[pcp] = 2-Pyrroline-2-carboxyl-[pcp]
Not balanced or not checked.

The same reaction in each source database:
- ModelSEED rxn07152 (R06748): 2-Pyrroline-2-carboxyl-[pcp] = 2 H+ + Pyrrole-2-carboxyl-[pcp]
